A pathway in Saccharomyces cerevisiae.

Steps of the pathway:
- L-Aspartate + ATP is converted to L-Aspartyl-4-P + ADP (catalysed by HOM3)
- L-Aspartyl-4-P + NADPH is converted to L-Aspartate-semialdehyde + (NADP, phosphate) (catalysed by HOM2)
- L-Aspartate-semialdehyde + (H⁺, NADPH) is converted to homoserine + NADP (catalysed by HOM6)
- homoserine + ATP is converted to O-phospho-L-homoserine + ADP (catalysed by THR1)
- O-phospho-L-homoserine + H₂O is converted to L-threonine + phosphate (catalysed by THR4)

Gene products (5): HOM3, THR4, THR1, HOM2, HOM6

Small molecules: L-Aspartate (CHEBI:17053), H₂O (CHEBI:15377), L-Aspartate-semialdehyde (HMDB0012249), O-phospho-L-homoserine (CHEBI:15961), NADP (HMDB0000217), H⁺ (CHEBI:15378), L-Aspartyl-4-P (CHEBI:15836), phosphate (CAS 14265-44-2), NADPH (CAS 53-57-6), L-threonine (CAS 72-19-5), ADP (CAS 58-64-0), ATP (CAS 1927-31-7), homoserine (CAS 672-15-1)

Pathway name: Threonine biosynthesis
Saccharomyces cerevisiae pathway, WikiPathways WP331
Classified as: threonine biosynthetic pathway

Threonine biosynthesis as shown here covers the process of converting L-Aspartate into threonine. This pathway is regulated at multiple points by its end product, both via enzyme inhibition and attenuation. There is a three-step pathway that converts L-aspartate into homoserine. Two of the three enzymes that catalyze the first step in this pathway are bifunctional, also serving to catalyze the later step in the pathway. Homoserine feeds into biosynthetic pathways for both threonine and methionine. Fittingly, this pathway is regulated by the outputs of both of those pathways.

Source: SGD pathways

References:
- Schultes NP et al. (1990) Saccharomyces cerevisiae homoserine kinase is homologous to prokaryotic homoserine kinases. Gene. PMID 2176637
- Ramos C et al. (1994) Biochemical evidence that the Saccharomyces cerevisiae THR4 gene encodes threonine synthetase. FEBS Lett. PMID 8082795